Bromobenzene-3,4-dihydrodiol (cpd10541) in ModelSEED biochemistry

formula C6H7BrO2, charge 0, mass 191.0; SMILES OC1C=CC(Br)=CC1O; InChIKey MWJZOLXUCNEWFL-UHFFFAOYSA-N

Synonyms: 4-Bromo-3,5-cyclohexadiene-1,2-diol

KEGG C14844

Formed in:
- H2O + Bromobenzene-3,4-oxide <=> Bromobenzene-3,4-dihydrodiol (rxn04874, EC 3.3.2.9)
Consumed in:
- Bromobenzene-3,4-dihydrodiol <=> 2 H+ + 4-Bromocatechol (rxn04881)